# C1b-C1x:O2b+*-*+C1y:C2b-C1x; C2b-C1x:*-*:C1b+C2c-C1x+C1z; C2b-C1y:*-C1x:C1b+C2c-C1x+C1z; C2c-C1z:*-O2x:C1a+C1a+C2b-C1a+C1a+C1y; C2c-C1z:*-O2x:C1a+C1b+C2b-C1a+C1x+C1x
KEGG reaction class RC02762 (atom-type changes at the reaction centre, the different atoms and the matched atoms)

Substrate-product pairs:
Geranyl diphosphate / 1,8-Cineole

Reactions:
Geranyl diphosphate + H2O <=> 1,8-Cineole + Diphosphate (R09964)
